Fatty acid biosynthesis: Long chain omega-3 synthesis in Phaeodactylum tricornutum CCAP 1055/1 (part 1 of 2)
Subsystem of iLB1027_lipid, a genome-scale metabolic model of Phaeodactylum tricornutum CCAP 1055/1. It holds 132 reactions and 17 genes.

1. Fatty-acyl-CoA elongation (n-C18:3CoA)
   3 H+ + Gamma-linolenoyl-CoA + Malonyl CoA + 2 NADPH => CO2 + CoA + Dihomo-gamma-linolenyl coenzyme A + H2O + 2 NADP+  (cytosol)
   Genes: ELO6b_1 [PHATRDRAFT_22274] or ELO6b_2 [PHATRDRAFT_20508]

2. 2-lysophosphatidylcholine O-acyl transferase (14:0/20:3(8Z,11Z,14Z))
   1-14:0-2-lysophosphatidylcholine + Dihomo-gamma-linolenyl coenzyme A => CoA + Phosphatidylcholine(14:0/20:3(8Z,11Z,14Z))  (cytosol)
   Genes: PHATRDRAFT_20460

3. Omega-3 desaturase (14:0/20:4(8Z,11Z,14Z,17Z))(PC sn-2)
   2 Ferricytochrome b5 + 2 NADH + O2 + Phosphatidylcholine(14:0/20:3(8Z,11Z,14Z)) => 2 Ferrocytochrome b5 + 2 H2O + 2 NAD+ + Phosphatidylcholine(14:0/20:4(8Z,11Z,14Z,17Z))  (cytosol)
   Genes: PTD15 [PHATRDRAFT_41570]

4. Delta 5 desaturase (14:0/20:4(5z,8Z,11Z,14Z))(PC sn-2)
   2 Ferrocytochrome b5 + 2 H+ + O2 + Phosphatidylcholine(14:0/20:3(8Z,11Z,14Z)) => 2 Ferricytochrome b5 + 2 H2O + Phosphatidylcholine(14:0/20:4(5Z,8Z,11Z,14Z))  (cytosol)
   Genes: PTD5b [PHATRDRAFT_22459] or PHATRDRAFT_46830

5. Omega-3 desaturase (18:0/18:4(6Z,9Z,12Z,15Z))(PC sn-2)
   2 Ferricytochrome b5 + 2 NADH + O2 + Phosphatidylcholine(18:0/18:3(6Z,9Z,12Z)) => 2 Ferrocytochrome b5 + 2 H2O + 2 NAD+ + Phosphatidylcholine(18:0/18:4(6Z,9Z,12Z,15Z))  (cytosol)
   Genes: PTD15 [PHATRDRAFT_41570]

6. Delta 5 desaturase (16:0/20:4(5z,8Z,11Z,14Z))(PC sn-2)
   2 Ferrocytochrome b5 + 2 H+ + O2 + Phosphatidylcholine(16:0/20:3(8Z,11Z,14Z)) => 2 Ferricytochrome b5 + 2 H2O + Phosphatidylcholine(16:0/20:4(5Z,8Z,11Z,14Z))  (cytosol)
   Genes: PTD5b [PHATRDRAFT_22459] or PHATRDRAFT_46830

7. Omega-6 desaturase (14:0/18:2(9Z,12Z)) (PC sn-2)
   2 Ferricytochrome b5 + 2 NADH + O2 + Phosphatidylcholine(14:0/18:1(9Z)) => 2 Ferrocytochrome b5 + 2 H2O + 2 NAD+ + Phosphatidylcholine(14:0/18:2(9Z,12Z))  (cytosol)
   Genes: PHATRDRAFT_25769

8. Delta 5 desaturase (16:1(9Z)/20:4(5z,8Z,11Z,14Z))(PC sn-2)
   2 Ferrocytochrome b5 + 2 H+ + O2 + Phosphatidylcholine(16:1(9Z)/20:3(8Z,11Z,14Z)) => 2 Ferricytochrome b5 + 2 H2O + Phosphatidylcholine(16:1(9Z)/20:4(5Z,8Z,11Z,14Z))  (cytosol)
   Genes: PTD5b [PHATRDRAFT_22459] or PHATRDRAFT_46830

9. Omega-6 desaturase (16:0/18:2(9Z,12Z)) (PC sn-2)
   2 Ferricytochrome b5 + 2 NADH + O2 + Phosphatidylcholine(16:0/18:1(9Z)) => 2 Ferrocytochrome b5 + 2 H2O + 2 NAD+ + Phosphatidylcholine(16:0/18:2(9Z,12Z))  (cytosol)
   Genes: PHATRDRAFT_25769

10. Delta 5 desaturase (18:0/20:4(5z,8Z,11Z,14Z))(PC sn-2)
   2 Ferrocytochrome b5 + 2 H+ + O2 + Phosphatidylcholine(18:0/20:3(8Z,11Z,14Z)) => 2 Ferricytochrome b5 + 2 H2O + Phosphatidylcholine(18:0/20:4(5Z,8Z,11Z,14Z))  (cytosol)
   Genes: PTD5b [PHATRDRAFT_22459] or PHATRDRAFT_46830

11. Omega-6 desaturase (16:1(9Z)/18:2(9Z,12Z)) (PC sn-2)
   2 Ferricytochrome b5 + 2 NADH + O2 + Phosphatidylcholine(16:1(9Z)/18:1(9Z)) => 2 Ferrocytochrome b5 + 2 H2O + 2 NAD+ + Phosphatidylcholine(16:1(9Z)/18:2(9Z,12Z))  (cytosol)
   Genes: PHATRDRAFT_25769

12. Delta 5 desaturase (18:2(9Z,12Z)/20:4(5z,8Z,11Z,14Z))(PC sn-2)
   2 Ferrocytochrome b5 + 2 H+ + O2 + Phosphatidylcholine(18:2(9Z,12Z)/20:3(8Z,11Z,14Z)) => 2 Ferricytochrome b5 + 2 H2O + Phosphatidylcholine(18:2(9Z,12Z)/20:4(5Z,8Z,11Z,14Z))  (cytosol)
   Genes: PTD5b [PHATRDRAFT_22459] or PHATRDRAFT_46830

13. Omega-6 desaturase (18:0/18:2(9Z,12Z)) (PC sn-2)
   2 Ferricytochrome b5 + 2 NADH + O2 + Phosphatidylcholine(18:0/18:1(9Z)) => 2 Ferrocytochrome b5 + 2 H2O + 2 NAD+ + Phosphatidylcholine(18:0/18:2(9Z,12Z))  (cytosol)
   Genes: PHATRDRAFT_25769

14. Delta 5 desaturase (18:1(9Z)/20:4(5z,8Z,11Z,14Z))(PC sn-2)
   2 Ferrocytochrome b5 + 2 H+ + O2 + Phosphatidylcholine(18:1(9Z)/20:3(8Z,11Z,14Z)) => 2 Ferricytochrome b5 + 2 H2O + Phosphatidylcholine(18:1(9Z)/20:4(5Z,8Z,11Z,14Z))  (cytosol)
   Genes: PTD5b [PHATRDRAFT_22459] or PHATRDRAFT_46830

15. Omega-6 desaturase (18:2(9Z,12Z)/14:0) (PC sn-1)
   2 Ferricytochrome b5 + 2 NADH + O2 + Phosphatidylcholine(18:1(9Z)/14:0) => 2 Ferrocytochrome b5 + 2 H2O + 2 NAD+ + Phosphatidylcholine(18:2(9Z,12Z)/14:0)  (cytosol)
   Genes: PHATRDRAFT_25769

16. Delta 5 desaturase (20:5(5Z,8Z,11Z,14Z,17Z)/20:4(5z,8Z,11Z,14Z))(PC sn-2)
   2 Ferrocytochrome b5 + 2 H+ + O2 + Phosphatidylcholine(20:5(5Z,8Z,11Z,14Z,17Z)/20:3(8Z,11Z,14Z)) => 2 Ferricytochrome b5 + 2 H2O + Phosphatidylcholine(20:5(5Z,8Z,11Z,14Z,17Z)/20:4(5Z,8Z,11Z,14Z))  (cytosol)
   Genes: PTD5b [PHATRDRAFT_22459] or PHATRDRAFT_46830

17. Omega-6 desaturase (18:2(9Z,12Z)/16:0) (PC sn-1)
   2 Ferricytochrome b5 + 2 NADH + O2 + Phosphatidylcholine(18:1(9Z)/16:0) => 2 Ferrocytochrome b5 + 2 H2O + 2 NAD+ + Phosphatidylcholine(18:2(9Z,12Z)/16:0)  (cytosol)
   Genes: PHATRDRAFT_25769

18. Delta 5 desaturase (22:6(4Z,7Z,10Z,13Z,16Z,19Z)/20:4(5z,8Z,11Z,14Z))(PC sn-2)
   2 Ferrocytochrome b5 + 2 H+ + O2 + Phosphatidylcholine(22:6(4Z,7Z,10Z,13Z,16Z,19Z)/20:3(8Z,11Z,14Z)) => 2 Ferricytochrome b5 + 2 H2O + Phosphatidylcholine(22:6(4Z,7Z,10Z,13Z,16Z,19Z)/20:4(5Z,8Z,11Z,14Z))  (cytosol)
   Genes: PTD5b [PHATRDRAFT_22459] or PHATRDRAFT_46830

19. Omega-6 desaturase (18:2(9Z,12Z)/16:1(9Z)) (PC sn-1)
   2 Ferricytochrome b5 + 2 NADH + O2 + Phosphatidylcholine(18:1(9Z)/16:1(9Z)) => 2 Ferrocytochrome b5 + 2 H2O + 2 NAD+ + Phosphatidylcholine(18:2(9Z,12Z)/16:1(9Z))  (cytosol)
   Genes: PHATRDRAFT_25769

20. Omega-6 desaturase (18:2(9Z,12Z)/18:0) (PC sn-1)
   2 Ferricytochrome b5 + 2 NADH + O2 + Phosphatidylcholine(18:1(9Z)/18:0) => 2 Ferrocytochrome b5 + 2 H2O + 2 NAD+ + Phosphatidylcholine(18:2(9Z,12Z)/18:0)  (cytosol)
   Genes: PHATRDRAFT_25769

21. Omega-6 desaturase (18:2(9Z,12Z)/18:1(9Z)) (PC sn-1)
   2 Ferricytochrome b5 + 2 NADH + O2 + Phosphatidylcholine(18:1(9Z)/18:1(9Z)) => 2 Ferrocytochrome b5 + 2 H2O + 2 NAD+ + Phosphatidylcholine(18:2(9Z,12Z)/18:1(9Z))  (cytosol)
   Genes: PHATRDRAFT_25769

22. Omega-6 desaturase (18:2(9Z,12Z)/18:2(9Z,12Z)) (PC sn-2)
   2 Ferricytochrome b5 + 2 NADH + O2 + Phosphatidylcholine(18:2(9Z,12Z)/18:1(9Z)) => 2 Ferrocytochrome b5 + 2 H2O + 2 NAD+ + Phosphatidylcholine(18:2(9Z,12Z)/18:2(9Z,12Z))  (cytosol)
   Genes: PHATRDRAFT_25769

23. Delta-6 desaturase (18:2(9Z,12Z)/18:3(6Z,9Z,12Z))(PC sn-2)
   2 Ferricytochrome b5 + 2 NADH + O2 + Phosphatidylcholine(18:2(9Z,12Z)/18:2(9Z,12Z)) => 2 Ferrocytochrome b5 + 2 H2O + 2 NAD+ + Phosphatidylcholine(18:2(9Z,12Z)/18:3(6Z,9Z,12Z))  (cytosol)
   Genes: PTD6 [PHATRDRAFT_29488]

24. Omega-3 desaturase (18:2(9Z,12Z)/18:4(6Z,9Z,12Z,15Z))(PC sn-2)
   2 Ferricytochrome b5 + 2 NADH + O2 + Phosphatidylcholine(18:2(9Z,12Z)/18:3(6Z,9Z,12Z)) => 2 Ferrocytochrome b5 + 2 H2O + 2 NAD+ + Phosphatidylcholine(18:2(9Z,12Z)/18:4(6Z,9Z,12Z,15Z))  (cytosol)
   Genes: PTD15 [PHATRDRAFT_41570]

25. Phospholipase A2 (18:2(9Z,12Z)/18:4(6Z,9Z,12Z,15Z)) (phosphatidylcholine)
   H2O + Phosphatidylcholine(18:2(9Z,12Z)/18:4(6Z,9Z,12Z,15Z)) => 1-18:2(9Z,12Z)-2-lysophosphatidylcholine + H+ + Stearidonic acid C18:4, n-3  (cytosol)
   Genes: PHATRDRAFT_45518 or PHATRDRAFT_46570 or PHATRDRAFT_49142 or PHATRDRAFT_54974

26. 2-lysophosphatidylcholine O-acyl transferase (18:2(9Z,12Z)/20:4(8Z,11Z,14Z,17Z))
   1-18:2(9Z,12Z)-2-lysophosphatidylcholine + (8Z,11Z,14Z,17Z)-eicosatetraenoyl-CoA => CoA + Phosphatidylcholine(18:2(9Z,12Z)/20:4(8Z,11Z,14Z,17Z))  (cytosol)
   Genes: PHATRDRAFT_20460

27. Delta 5 desaturase (18:2(9Z,12Z)/20:5(5z,8Z,11Z,14Z,17Z))(PC sn-2)
   2 Ferricytochrome b5 + 2 NADH + O2 + Phosphatidylcholine(18:2(9Z,12Z)/20:4(8Z,11Z,14Z,17Z)) => 2 Ferrocytochrome b5 + 2 H2O + 2 NAD+ + Phosphatidylcholine(18:2(9Z,12Z)/20:5(5Z,8Z,11Z,14Z,17Z))  (cytosol)
   Genes: PTD5b [PHATRDRAFT_22459]

28. 2-lysophosphatidylcholine O-acyl transferase (18:2(9Z,12Z)/20:3(8Z,11Z,14Z))
   1-18:2(9Z,12Z)-2-lysophosphatidylcholine + Dihomo-gamma-linolenyl coenzyme A => CoA + Phosphatidylcholine(18:2(9Z,12Z)/20:3(8Z,11Z,14Z))  (cytosol)
   Genes: PHATRDRAFT_20460

29. Omega-3 desaturase (18:2(9Z,12Z)/20:4(8Z,11Z,14Z,17Z))(PC sn-2)
   2 Ferricytochrome b5 + 2 NADH + O2 + Phosphatidylcholine(18:2(9Z,12Z)/20:3(8Z,11Z,14Z)) => 2 Ferrocytochrome b5 + 2 H2O + 2 NAD+ + Phosphatidylcholine(18:2(9Z,12Z)/20:4(8Z,11Z,14Z,17Z))  (cytosol)
   Genes: PTD15 [PHATRDRAFT_41570]

30. 2-lysophosphatidylcholine O-acyl transferase (18:2(9Z,12Z)/22:5(7Z,10Z,13Z,16Z,19Z))
   1-18:2(9Z,12Z)-2-lysophosphatidylcholine + (7Z,10Z,13Z,16Z,19Z)-docosapentaenoyl-CoA => CoA + Phosphatidylcholine(18:2(9Z,12Z)/22:5(7Z,10Z,13Z,16Z,19Z))  (cytosol)
   Genes: PHATRDRAFT_20460

31. Delta 4 desaturase (18:2(9Z,12Z)/22:6(4Z,7Z,10Z,13Z,16Z,19Z))(PC sn-2)
   2 Ferricytochrome b5 + 2 NADH + O2 + Phosphatidylcholine(18:2(9Z,12Z)/22:5(7Z,10Z,13Z,16Z,19Z)) => 2 Ferrocytochrome b5 + 2 H2O + 2 NAD+ + Phosphatidylcholine(18:2(9Z,12Z)/22:6(4Z,7Z,10Z,13Z,16Z,19Z))  (cytosol)
   Genes: PHATRDRAFT_22510

32. Fatty-acid--CoA ligase
   ATP + CoA + Stearidonic acid C18:4, n-3 => AMP + Diphosphate + Stearidonyl coenzyme A  (cytosol)
   Genes: PHATRDRAFT_12420 or ACS4 [PHATRDRAFT_45510]

33. Delta 6 elongase (eicosatetraenoic acid forming)
   3 H+ + Malonyl CoA + 2 NADPH + Stearidonyl coenzyme A => CO2 + CoA + (8Z,11Z,14Z,17Z)-eicosatetraenoyl-CoA + H2O + 2 NADP+  (cytosol)
   Genes: ELO6b_1 [PHATRDRAFT_22274] or ELO6b_2 [PHATRDRAFT_20508]

34. 2-lysophosphatidylcholine O-acyl transferase (14:0/20:4(8Z,11Z,14Z,17Z))
   1-14:0-2-lysophosphatidylcholine + (8Z,11Z,14Z,17Z)-eicosatetraenoyl-CoA => CoA + Phosphatidylcholine(14:0/20:4(8Z,11Z,14Z,17Z))  (cytosol)
   Genes: PHATRDRAFT_20460

35. Delta 5 desaturase (14:0/20:5(5z,8Z,11Z,14Z,17Z))(PC sn-2)
   2 Ferricytochrome b5 + 2 NADH + O2 + Phosphatidylcholine(14:0/20:4(8Z,11Z,14Z,17Z)) => 2 Ferrocytochrome b5 + 2 H2O + 2 NAD+ + Phosphatidylcholine(14:0/20:5(5Z,8Z,11Z,14Z,17Z))  (cytosol)
   Genes: PTD5b [PHATRDRAFT_22459]

36. 2-lysophosphatidylcholine O-acyl transferase (16:0/20:4(8Z,11Z,14Z,17Z))
   1-16:0-2-lysophosphatidylcholine + (8Z,11Z,14Z,17Z)-eicosatetraenoyl-CoA => CoA + Phosphatidylcholine(16:0/20:4(8Z,11Z,14Z,17Z))  (cytosol)
   Genes: PHATRDRAFT_20460

37. Delta 5 desaturase (16:0/20:5(5z,8Z,11Z,14Z,17Z))(PC sn-2)
   2 Ferricytochrome b5 + 2 NADH + O2 + Phosphatidylcholine(16:0/20:4(8Z,11Z,14Z,17Z)) => 2 Ferrocytochrome b5 + 2 H2O + 2 NAD+ + Phosphatidylcholine(16:0/20:5(5Z,8Z,11Z,14Z,17Z))  (cytosol)
   Genes: PTD5b [PHATRDRAFT_22459]

38. 2-lysophosphatidylcholine O-acyl transferase (16:1(9Z)/20:4(8Z,11Z,14Z,17Z))
   1-16:1(9Z)-2-lysophosphatidylcholine + (8Z,11Z,14Z,17Z)-eicosatetraenoyl-CoA => CoA + Phosphatidylcholine(16:1(9Z)/20:4(8Z,11Z,14Z,17Z))  (cytosol)
   Genes: PHATRDRAFT_20460

39. Delta 5 desaturase (16:1(9Z)/20:5(5z,8Z,11Z,14Z,17Z))(PC sn-2)
   2 Ferricytochrome b5 + 2 NADH + O2 + Phosphatidylcholine(16:1(9Z)/20:4(8Z,11Z,14Z,17Z)) => 2 Ferrocytochrome b5 + 2 H2O + 2 NAD+ + Phosphatidylcholine(16:1(9Z)/20:5(5Z,8Z,11Z,14Z,17Z))  (cytosol)
   Genes: PTD5b [PHATRDRAFT_22459]

40. 2-lysophosphatidylcholine O-acyl transferase (18:0/20:4(8Z,11Z,14Z,17Z))
   1-18:0-2-lysophosphatidylcholine + (8Z,11Z,14Z,17Z)-eicosatetraenoyl-CoA => CoA + Phosphatidylcholine(18:0/20:4(8Z,11Z,14Z,17Z))  (cytosol)
   Genes: PHATRDRAFT_20460

41. Delta 5 desaturase (18:0/20:5(5z,8Z,11Z,14Z,17Z))(PC sn-2)
   2 Ferricytochrome b5 + 2 NADH + O2 + Phosphatidylcholine(18:0/20:4(8Z,11Z,14Z,17Z)) => 2 Ferrocytochrome b5 + 2 H2O + 2 NAD+ + Phosphatidylcholine(18:0/20:5(5Z,8Z,11Z,14Z,17Z))  (cytosol)
   Genes: PTD5b [PHATRDRAFT_22459]

42. 2-lysophosphatidylcholine O-acyl transferase (18:1(9Z)/20:4(8Z,11Z,14Z,17Z))
   1-18:1(9Z)-2-lysophosphatidylcholine + (8Z,11Z,14Z,17Z)-eicosatetraenoyl-CoA => CoA + Phosphatidylcholine(18:1(9Z)/20:4(8Z,11Z,14Z,17Z))  (cytosol)
   Genes: PHATRDRAFT_20460

43. Delta 5 desaturase (18:1(9Z)/20:5(5z,8Z,11Z,14Z,17Z))(PC sn-2)
   2 Ferricytochrome b5 + 2 NADH + O2 + Phosphatidylcholine(18:1(9Z)/20:4(8Z,11Z,14Z,17Z)) => 2 Ferrocytochrome b5 + 2 H2O + 2 NAD+ + Phosphatidylcholine(18:1(9Z)/20:5(5Z,8Z,11Z,14Z,17Z))  (cytosol)
   Genes: PTD5b [PHATRDRAFT_22459]

44. Omega-6 desaturase (18:2(9Z,12Z)/20:5(5Z,8Z,11Z,14Z,17Z)) (PC sn-1)
   2 Ferricytochrome b5 + 2 NADH + O2 + Phosphatidylcholine(18:1(9Z)/20:5(5Z,8Z,11Z,14Z,17Z)) => 2 Ferrocytochrome b5 + 2 H2O + 2 NAD+ + Phosphatidylcholine(18:2(9Z,12Z)/20:5(5Z,8Z,11Z,14Z,17Z))  (cytosol)
   Genes: PHATRDRAFT_25769

45. 2-lysophosphatidylcholine O-acyl transferase (20:5(5Z,8Z,11Z,14Z,17Z)/20:4(8Z,11Z,14Z,17Z))
   1-20:5(5Z,8Z,11Z,14Z,17Z)-2-lysophosphatidylcholine + (8Z,11Z,14Z,17Z)-eicosatetraenoyl-CoA => CoA + Phosphatidylcholine(20:5(5Z,8Z,11Z,14Z,17Z)/20:4(8Z,11Z,14Z,17Z))  (cytosol)
   Genes: PHATRDRAFT_20460

46. Delta 5 desaturase (20:5(5Z,8Z,11Z,14Z,17Z)/20:5(5z,8Z,11Z,14Z,17Z))(PC sn-2)
   2 Ferricytochrome b5 + 2 NADH + O2 + Phosphatidylcholine(20:5(5Z,8Z,11Z,14Z,17Z)/20:4(8Z,11Z,14Z,17Z)) => 2 Ferrocytochrome b5 + 2 H2O + 2 NAD+ + Phosphatidylcholine(20:5(5Z,8Z,11Z,14Z,17Z)/20:5(5Z,8Z,11Z,14Z,17Z))  (cytosol)
   Genes: PTD5b [PHATRDRAFT_22459]

47. 2-lysophosphatidylcholine O-acyl transferase (22:6(4Z,7Z,10Z,13Z,16Z,19Z)/20:4(8Z,11Z,14Z,17Z))
   1-22:6(4Z,7Z,10Z,13Z,16Z,19Z)-2-lysophosphatidylcholine + (8Z,11Z,14Z,17Z)-eicosatetraenoyl-CoA => CoA + Phosphatidylcholine(22:6(4Z,7Z,10Z,13Z,16Z,19Z)/20:4(8Z,11Z,14Z,17Z))  (cytosol)
   Genes: PHATRDRAFT_20460

48. Delta 5 desaturase (22:6(4Z,7Z,10Z,13Z,16Z,19Z)/20:5(5z,8Z,11Z,14Z,17Z))(PC sn-2)
   2 Ferricytochrome b5 + 2 NADH + O2 + Phosphatidylcholine(22:6(4Z,7Z,10Z,13Z,16Z,19Z)/20:4(8Z,11Z,14Z,17Z)) => 2 Ferrocytochrome b5 + 2 H2O + 2 NAD+ + Phosphatidylcholine(22:6(4Z,7Z,10Z,13Z,16Z,19Z)/20:5(5Z,8Z,11Z,14Z,17Z))  (cytosol)
   Genes: PTD5b [PHATRDRAFT_22459]

49. Phospholipase A2 (18:2(9Z,12Z)/18:3(6Z,9Z,12Z)) (phosphatidylcholine)
   H2O + Phosphatidylcholine(18:2(9Z,12Z)/18:3(6Z,9Z,12Z)) => 1-18:2(9Z,12Z)-2-lysophosphatidylcholine + H+ + Gamma-linolenic acid  (cytosol)
   Genes: PHATRDRAFT_45518 or PHATRDRAFT_46570 or PHATRDRAFT_49142

50. Omega-3 desaturase (18:2(9Z,12Z)/18:3(9Z,12Z,15Z))(PC sn-2)
   2 Ferricytochrome b5 + 2 NADH + O2 + Phosphatidylcholine(18:2(9Z,12Z)/18:2(9Z,12Z)) => 2 Ferrocytochrome b5 + 2 H2O + 2 NAD+ + Phosphatidylcholine(18:2(9Z,12Z)/18:3(9Z,12Z,15Z))  (cytosol)
   Genes: PTD15 [PHATRDRAFT_41570]

51. Delta-6 desaturase (18:2(9Z,12Z)/18:4(6Z,9Z,12Z,15Z))(PC sn-2)
   2 Ferricytochrome b5 + 2 NADH + O2 + Phosphatidylcholine(18:2(9Z,12Z)/18:3(9Z,12Z,15Z)) => 2 Ferrocytochrome b5 + 2 H2O + 2 NAD+ + Phosphatidylcholine(18:2(9Z,12Z)/18:4(6Z,9Z,12Z,15Z))  (cytosol)
   Genes: PTD6 [PHATRDRAFT_29488]

52. Omega-6 desaturase (18:1(9Z)/18:2(9Z,12Z)) (PC sn-2)
   2 Ferricytochrome b5 + 2 NADH + O2 + Phosphatidylcholine(18:1(9Z)/18:1(9Z)) => 2 Ferrocytochrome b5 + 2 H2O + 2 NAD+ + Phosphatidylcholine(18:1(9Z)/18:2(9Z,12Z))  (cytosol)
   Genes: PHATRDRAFT_25769

53. Omega-6 desaturase (18:2(9Z,12Z)/18:2(9Z,12Z)) (PC sn-1)
   2 Ferricytochrome b5 + 2 NADH + O2 + Phosphatidylcholine(18:1(9Z)/18:2(9Z,12Z)) => 2 Ferrocytochrome b5 + 2 H2O + 2 NAD+ + Phosphatidylcholine(18:2(9Z,12Z)/18:2(9Z,12Z))  (cytosol)
   Genes: PHATRDRAFT_25769

54. Delta-6 desaturase (18:1(9Z)/18:3(6Z,9Z,12Z))(PC sn-2)
   2 Ferricytochrome b5 + 2 NADH + O2 + Phosphatidylcholine(18:1(9Z)/18:2(9Z,12Z)) => 2 Ferrocytochrome b5 + 2 H2O + 2 NAD+ + Phosphatidylcholine(18:1(9Z)/18:3(6Z,9Z,12Z))  (cytosol)
   Genes: PTD6 [PHATRDRAFT_29488]

55. Omega-3 desaturase (18:1(9Z)/18:4(6Z,9Z,12Z,15Z))(PC sn-2)
   2 Ferricytochrome b5 + 2 NADH + O2 + Phosphatidylcholine(18:1(9Z)/18:3(6Z,9Z,12Z)) => 2 Ferrocytochrome b5 + 2 H2O + 2 NAD+ + Phosphatidylcholine(18:1(9Z)/18:4(6Z,9Z,12Z,15Z))  (cytosol)
   Genes: PTD15 [PHATRDRAFT_41570]

56. Phospholipase A2 (18:1(9Z)/18:4(6Z,9Z,12Z,15Z)) (phosphatidylcholine)
   H2O + Phosphatidylcholine(18:1(9Z)/18:4(6Z,9Z,12Z,15Z)) => 1-18:1(9Z)-2-lysophosphatidylcholine + H+ + Stearidonic acid C18:4, n-3  (cytosol)
   Genes: PHATRDRAFT_45518 or PHATRDRAFT_46570 or PHATRDRAFT_49142 or PHATRDRAFT_54974

57. 2-lysophosphatidylcholine O-acyl transferase (18:1(9Z)/20:3(8Z,11Z,14Z))
   1-18:1(9Z)-2-lysophosphatidylcholine + Dihomo-gamma-linolenyl coenzyme A => CoA + Phosphatidylcholine(18:1(9Z)/20:3(8Z,11Z,14Z))  (cytosol)
   Genes: PHATRDRAFT_20460

58. Omega-3 desaturase (18:1(9Z)/20:4(8Z,11Z,14Z,17Z))(PC sn-2)
   2 Ferricytochrome b5 + 2 NADH + O2 + Phosphatidylcholine(18:1(9Z)/20:3(8Z,11Z,14Z)) => 2 Ferrocytochrome b5 + 2 H2O + 2 NAD+ + Phosphatidylcholine(18:1(9Z)/20:4(8Z,11Z,14Z,17Z))  (cytosol)
   Genes: PTD15 [PHATRDRAFT_41570]

59. 2-lysophosphatidylcholine O-acyl transferase (18:1(9Z)/22:5(7Z,10Z,13Z,16Z,19Z))
   1-18:1(9Z)-2-lysophosphatidylcholine + (7Z,10Z,13Z,16Z,19Z)-docosapentaenoyl-CoA => CoA + Phosphatidylcholine(18:1(9Z)/22:5(7Z,10Z,13Z,16Z,19Z))  (cytosol)
   Genes: PHATRDRAFT_20460

60. Delta 4 desaturase (18:1(9Z)/22:6(4Z,7Z,10Z,13Z,16Z,19Z))(PC sn-2)
   2 Ferricytochrome b5 + 2 NADH + O2 + Phosphatidylcholine(18:1(9Z)/22:5(7Z,10Z,13Z,16Z,19Z)) => 2 Ferrocytochrome b5 + 2 H2O + 2 NAD+ + Phosphatidylcholine(18:1(9Z)/22:6(4Z,7Z,10Z,13Z,16Z,19Z))  (cytosol)
   Genes: PHATRDRAFT_22510

61. Omega-6 desaturase (18:2(9Z,12Z)/22:6(4Z,7Z,10Z,13Z,16Z,19Z)) (PC sn-1)
   2 Ferricytochrome b5 + 2 NADH + O2 + Phosphatidylcholine(18:1(9Z)/22:6(4Z,7Z,10Z,13Z,16Z,19Z)) => 2 Ferrocytochrome b5 + 2 H2O + 2 NAD+ + Phosphatidylcholine(18:2(9Z,12Z)/22:6(4Z,7Z,10Z,13Z,16Z,19Z))  (cytosol)
   Genes: PHATRDRAFT_25769

62. Phospholipase A2 (18:1(9Z)/18:3(6Z,9Z,12Z)) (phosphatidylcholine)
   H2O + Phosphatidylcholine(18:1(9Z)/18:3(6Z,9Z,12Z)) => 1-18:1(9Z)-2-lysophosphatidylcholine + H+ + Gamma-linolenic acid  (cytosol)
   Genes: PHATRDRAFT_45518 or PHATRDRAFT_46570 or PHATRDRAFT_49142

63. Omega-3 desaturase (18:1(9Z)/18:3(9Z,12Z,15Z))(PC sn-2)
   2 Ferricytochrome b5 + 2 NADH + O2 + Phosphatidylcholine(18:1(9Z)/18:2(9Z,12Z)) => 2 Ferrocytochrome b5 + 2 H2O + 2 NAD+ + Phosphatidylcholine(18:1(9Z)/18:3(9Z,12Z,15Z))  (cytosol)
   Genes: PTD15 [PHATRDRAFT_41570]

64. Delta-6 desaturase (18:1(9Z)/18:4(6Z,9Z,12Z,15Z))(PC sn-2)
   2 Ferricytochrome b5 + 2 NADH + O2 + Phosphatidylcholine(18:1(9Z)/18:3(9Z,12Z,15Z)) => 2 Ferrocytochrome b5 + 2 H2O + 2 NAD+ + Phosphatidylcholine(18:1(9Z)/18:4(6Z,9Z,12Z,15Z))  (cytosol)
   Genes: PTD6 [PHATRDRAFT_29488]

65. Omega-6 desaturase (20:5(5Z,8Z,11Z,14Z,17Z)/18:2(9Z,12Z)) (PC sn-2)
   2 Ferricytochrome b5 + 2 NADH + O2 + Phosphatidylcholine(20:5(5Z,8Z,11Z,14Z,17Z)/18:1(9Z)) => 2 Ferrocytochrome b5 + 2 H2O + 2 NAD+ + Phosphatidylcholine(20:5(5Z,8Z,11Z,14Z,17Z)/18:2(9Z,12Z))  (cytosol)
   Genes: PHATRDRAFT_25769

66. Delta-6 desaturase (20:5(5Z,8Z,11Z,14Z,17Z)/18:3(6Z,9Z,12Z))(PC sn-2)
   2 Ferricytochrome b5 + 2 NADH + O2 + Phosphatidylcholine(20:5(5Z,8Z,11Z,14Z,17Z)/18:2(9Z,12Z)) => 2 Ferrocytochrome b5 + 2 H2O + 2 NAD+ + Phosphatidylcholine(20:5(5Z,8Z,11Z,14Z,17Z)/18:3(6Z,9Z,12Z))  (cytosol)
   Genes: PTD6 [PHATRDRAFT_29488]

67. Omega-3 desaturase (20:5(5Z,8Z,11Z,14Z,17Z)/18:4(6Z,9Z,12Z,15Z))(PC sn-2)
   2 Ferricytochrome b5 + 2 NADH + O2 + Phosphatidylcholine(20:5(5Z,8Z,11Z,14Z,17Z)/18:3(6Z,9Z,12Z)) => 2 Ferrocytochrome b5 + 2 H2O + 2 NAD+ + Phosphatidylcholine(20:5(5Z,8Z,11Z,14Z,17Z)/18:4(6Z,9Z,12Z,15Z))  (cytosol)
   Genes: PTD15 [PHATRDRAFT_41570]

68. Phospholipase A2 (20:5(5Z,8Z,11Z,14Z,17Z)/18:4(6Z,9Z,12Z,15Z)) (phosphatidylcholine)
   H2O + Phosphatidylcholine(20:5(5Z,8Z,11Z,14Z,17Z)/18:4(6Z,9Z,12Z,15Z)) => 1-20:5(5Z,8Z,11Z,14Z,17Z)-2-lysophosphatidylcholine + H+ + Stearidonic acid C18:4, n-3  (cytosol)
   Genes: PHATRDRAFT_45518 or PHATRDRAFT_46570 or PHATRDRAFT_49142 or PHATRDRAFT_54974